RHEA:28871: D-fructuronate(in) + H(+)(in) = D-fructuronate(out) + H(+)(out)

Participants:
- D-fructuronate [D-fructofuranuronate] (inside): CHEBI:59863; formula C6H9O7, charge -1; SMILES O=C([O-])[C@H]1OC(O)(CO)[C@@H](O)[C@@H]1O
- H(+) [hydron] (inside): CHEBI:15378; formula H, charge 1; SMILES [H+]
- D-fructuronate [D-fructofuranuronate] (outside): CHEBI:59863; formula C6H9O7, charge -1; SMILES O=C([O-])[C@H]1OC(O)(CO)[C@@H](O)[C@@H]1O
- H(+) [hydron] (outside): CHEBI:15378; formula H, charge 1; SMILES [H+]
Reaction SMILES (left to right): O=C([O-])[C@H]1OC(O)(CO)[C@@H](O)[C@@H]1O.[H+]>>O=C([O-])[C@H]1OC(O)(CO)[C@@H](O)[C@@H]1O.[H+]
Status: approved, transport across a membrane, chemically balanced.
Cross-references: EcoCyc TRANS-RXN-81; MetaCyc TRANS-RXN-81

Literature: PMID:15516583
